Pathway figure: EGFR pathway and its main downstream effectors (top)
Paper: Molecular determinants of anti-EGFR sensitivity and resistance in metastatic colorectal cancer. F Di Fiore, et al. Br J Cancer. 2010 Dec 7;103(12):1765-1772. PMC3008616, Figure 1
Possible Homo sapiens genes, matched automatically to the figure's text: EGFR, KRAS, BRAF, PTEN

Caption: An overview of the EGFR pathway and its main downstream effectors (top). Expected outcomes of anti-EGFR (mAb) therapy (bottom): sensitivity (tumour response) when EGFR is activated (gain copy number, ligand overexpression, other unknown mechanisms) and downstream effectors are wild type (left); resistance (tumour development and metastasis) when downstream effectors such as KRAS, BRAF or PI3K are activated or PTEN is inactivated (right).
